A mathematical model


Species
- PIK3CG: symbol species_0; initial 0; UniProt P48736 PIK3CG
- c6a79: symbol species_1; initial 0
- MTMR10: symbol species_2; initial 0; UniProt Q9NXD2 MTMR10
- a6f36: symbol species_3; initial 0
- PLCZ1: symbol species_4; initial 0; UniProt Q86YW0 PLCZ1
- H2O: symbol species_5; initial 0; CHEBI:15377
- d01f4: symbol species_6; initial 0
- PtdIns(5)P: symbol species_7; initial 0; CHEBI:57795. aka phosphatidylinositol 5-phosphate phosphorylated on position 1 and 5; position 1 connected to DAG. Localization: Nucleus Function: Apoptosis
- Phospholipase C: symbol species_8; initial 0; EC 3.1.4.11
- PI-3 kinase I: symbol species_9; initial 0; EC 2.7.1.137
- PI-3 kinase I: symbol species_10; initial 0; EC 2.7.1.137
- cf038: symbol species_11; initial 0
- MTMR12: symbol species_12; initial 0; UniProt Q9C0I1 MTMR12
- MTMR1: symbol species_13; initial 0; UniProt Q13613 MTMR1
- PIP4K2C: symbol species_14; initial 0; UniProt Q8TBX8 PIP4K2C
- myotubular 
myopathy: symbol species_15; initial 0; OMIM:310400
- PtdIns(4)P: symbol species_16; initial 0; CHEBI:58178. phosphorylated on position 1 and 4; position 1 connected to DAG. Localization: Golgi Function: Golgi-to-PM traffic
- PIP4P2: symbol species_17; initial 0; UniProt Q8N4L2 PIP4P2
- PIK3CB: symbol species_18; initial 0; UniProt P42338 PIK3CB
- MTMR11: symbol species_19; initial 0; UniProt A4FU01 MTMR11
- PtdIns(3,5)P2: symbol species_20; initial 0; CHEBI:57923. phosphorylated on position 1, 3 and 5; position 1 connected to DAG. Localization: Endosomes Function: Osmotic stress responses, signaling, vacuole homeostasis
- PIP4K2B: symbol species_21; initial 0; UniProt P78356 PIP4K2B
- MTMR8: symbol species_22; initial 0; UniProt Q96EF0 MTMR8
- PIK3CD: symbol species_23; initial 0; UniProt O00329 PIK3CD
- f7393: symbol species_24; initial 0
- PIP4K2C: symbol species_25; initial 0; UniProt Q8TBX8 PIP4K2C
- MTM1: symbol species_26; initial 0; UniProt Q13496 MTM1. aka Myotubularin; gene name given in Fig. 1 of [PMID:16554828].
- MTMR7: symbol species_27; initial 0; UniProt Q9Y216 MTMR7
- PIP4P2: symbol species_28; initial 0; UniProt Q8N4L2 PIP4P2
- PtdIns: symbol species_29; initial 0; CHEBI:57880. phosphorylated on position 1; position 1 connected to DAG.
- PLCB4: symbol species_30; initial 0; UniProt Q15147 PLCB4
- b8d3e: symbol species_31; initial 0
- PLCB1: symbol species_32; initial 0; UniProt Q9NQ66 PLCB1
- PI3K-C2β: symbol species_33; initial 0; UniProt O00750 PIK3C2B
- MTMR2: symbol species_34; initial 0; UniProt Q13614 MTMR2
- MTMRs: symbol species_35; initial 0
- PLCE1: symbol species_36; initial 0; UniProt Q9P212 PLCE1
- Oculocerebrorenal 
syndrome of Lowe: symbol species_37; initial 0; OMIM:309000
- PIP4P1: symbol species_38; initial 0; UniProt Q86T03 PIP4P1
- PIK3CD: symbol species_39; initial 0; UniProt O00329 PIK3CD
- f3636: symbol species_40; initial 0
- 4-phosphatase: symbol species_41; initial 0; EC 3.1.3.78. From [https://www.qmul.ac.uk/sbcs/iubmb/enzyme/EC3/1/3/78.html and https://enzyme.expasy.org/EC/3.1.3.78] :"Two pathways exist in mammalian cells to degrade 1-phosphatidyl-1D-myo-inositol 4,5-bisphosphate [PtdIns(4,5)P2] [2]. One is catalysed by this enzyme... The enzyme from human is specific for PtdIns(4,5)P2 as substrate, as it cannot use PtdIns(3,4,5)P3, PtdIns(3,4)P2, PtdIns(3,5)P2, PtdIns5P, PtdIns4P or PtdIns3P [2].In humans, the enzyme is localized to late endosomal/lysosomal membranes [2]." [2]: [PMID: 16365287]
- PLCD3: symbol species_42; initial 0; UniProt Q8N3E9 PLCD3
- PLCD4: symbol species_43; initial 0; UniProt Q9BRC7 PLCD4
- SACM1L: symbol species_44; initial 0; UniProt Q9NTJ5 SACM1L. Annotation based on Uniprot " Can also catalyze the hydrolysis of phosphatidylinositol 3-phosphate (PtdIns3P)" and EC.3.1.3.64
- PLCG1: symbol species_45; initial 0; UniProt P19174 PLCG1
- Ins(1,4,5)P3: symbol species_46; initial 0; CHEBI:203600. phosphorylated on position 1,4 and 5.
- PI-3 kinase III: symbol species_47; initial 0; EC 2.7.1.137
- SBF2: symbol species_48; initial 0; UniProt Q86WG5 SBF2. aka Myotubularin-related protein 13
- PIK3CG: symbol species_49; initial 0; UniProt P48736 PIK3CG
- PI-3 kinase II: symbol species_50; initial 0; EC 2.7.1.154. See also https://en.wikipedia.org/wiki/Class_II_PI_3-kinases
- PIKfyve: symbol species_51; initial 0; UniProt Q9Y2I7 PIKFYVE
- dea4a: symbol species_52; initial 0
- MTMR9: symbol species_53; initial 0; UniProt Q96QG7 MTMR9
- PTEN: symbol species_54; initial 0; UniProt P60484 PTEN
- PIK3CB: symbol species_55; initial 0; UniProt P42338 PIK3CB
- PIK3R4: symbol species_56; initial 0; UniProt Q99570 PIK3R4
- f9450: symbol species_57; initial 0
- PIK3CA: symbol species_58; initial 0; UniProt P42336 PIK3CA
- PI3K-C2γ: symbol species_59; initial 0; UniProt O75747 PIK3C2G
- PIP-5 kinase beta: symbol species_60; initial 0; UniProt O14986 PIP5K1B
- PIK3CA: symbol species_61; initial 0; UniProt P42336 PIK3CA
- PIK3CA: symbol species_62; initial 0; UniProt P42336 PIK3CA
- PIP-5 kinase beta: symbol species_63; initial 0; UniProt O14986 PIP5K1B
- PLCD1: symbol species_64; initial 0; UniProt P51178 PLCD1
- PLCH2: symbol species_65; initial 0; UniProt O75038 PLCH2
- PTEN: symbol species_66; initial 0; UniProt P60484 PTEN
- PtdIns(3)P: symbol species_67; initial 0; CHEBI:58088. phosphorylated on position 1 and 3; position 1 connected to DAG. Localization: Endosomes Function: Endocytic membrane traffic, autophagy, phagosome maturation
- PIK3C3: symbol species_68; initial 0; UniProt Q8NEB9 PIK3C3
- PLCB2: symbol species_69; initial 0; UniProt Q00722 PLCB2
- OCRL: symbol species_70; initial 0; UniProt Q01968 OCRL
- f4855: symbol species_71; initial 0
- PLCB3: symbol species_72; initial 0; UniProt Q01970 PLCB3
- Charcot-Marie-Tooth 
type 4B syndrome: symbol species_73; initial 0; OMIM:601382
- PI3K-C2α: symbol species_74; initial 0; UniProt O00443 PIK3C2A
- PIP-5 kinase alpha: symbol species_75; initial 0; UniProt Q99755 PIP5K1A
- PI-3 kinase I: symbol species_76; initial 0; EC 2.7.1.137
- SBF1: symbol species_77; initial 0; UniProt O95248 SBF1. aka Myotubularin-related protein 5
- PIP4K2B: symbol species_78; initial 0; UniProt P78356 PIP4K2B
- 4-phosphatase: symbol species_79; initial 0; EC 3.1.3.78. From [https://www.qmul.ac.uk/sbcs/iubmb/enzyme/EC3/1/3/78.html and https://enzyme.expasy.org/EC/3.1.3.78] :"Two pathways exist in mammalian cells to degrade 1-phosphatidyl-1D-myo-inositol 4,5-bisphosphate [PtdIns(4,5)P2] [2]. One is catalysed by this enzyme... The enzyme from human is specific for PtdIns(4,5)P2 as substrate, as it cannot use PtdIns(3,4,5)P3, PtdIns(3,4)P2, PtdIns(3,5)P2, PtdIns5P, PtdIns4P or PtdIns3P [2].In humans, the enzyme is localized to late endosomal/lysosomal membranes [2]." [2]: [PMID: 16365287]
- ATP: symbol species_80; initial 0; CHEBI:30616
- Phosphate: symbol species_81; initial 0; CHEBI:43474
- Francois-Neetens fleck 
corneal dystrophy: symbol species_82; initial 0; OMIM:121850
- SHIP (1): symbol species_83; initial 0; UniProt Q92835 INPP5D. EC:3.1.3.86. Annotated based on caption of Fig. 1 [PMID:16554828] and "Src homology 2 (SH2) domain containing inositol polyphosphate 5-phosphatase 1 (SHIP1)" [https://en.wikipedia.org/wiki/INPP5D]
- PIP-5 kinase gamma: symbol species_84; initial 0; UniProt O60331 PIP5K1C. "PIP5Kγ, has three splicing variance; PIP5Kγ635, PIP5γ661, and PIP5Kγ687, making it one of the key regulators for producing PI(4,5)P2" [https://en.wikipedia.org/wiki/Phosphatidylinositol-4-phosphate_5-_kinases_(PIP5K)_in_neuronal_development]
- PIP-5 kinase gamma: symbol species_85; initial 0; UniProt O60331 PIP5K1C. "PIP5Kγ, has three splicing variance; PIP5Kγ635, PIP5γ661, and PIP5Kγ687, making it one of the key regulators for producing PI(4,5)P2" [https://en.wikipedia.org/wiki/Phosphatidylinositol-4-phosphate_5-_kinases_(PIP5K)_in_neuronal_development]
- PIP-5 kinase alpha: symbol species_86; initial 0; UniProt Q99755 PIP5K1A
- PIP-4 kinase: symbol species_87; initial 0; EC 2.7.1.149. According to Rhea, this is the EC class.
- MTMR3: symbol species_88; initial 0; UniProt Q13615 MTMR3
- PtdIns(3,4,5)P3: symbol species_89; initial 0; CHEBI:57836. phosphorylated on position 1, 3, 4 and 5; position 1 connected to DAG. Localization: Plasma membrane Function: Signaling, cytoskeletal dynamics
- PIK3CG: symbol species_90; initial 0; UniProt P48736 PIK3CG
- PIP4K2A: symbol species_91; initial 0; UniProt P48426 PIP4K2A
- PIP-4 kinase: symbol species_92; initial 0; EC 2.7.1.149. According to Rhea, this is the EC class.
- PIK3CB: symbol species_93; initial 0; UniProt P42338 PIK3CB
- da968: symbol species_94; initial 0
- PtdIns(3,4)P2: symbol species_95; initial 0; CHEBI:57658. phosphorylated on position 1, 3 and 4; position 1 connected to DAG. Localization: Plasma membrane Function: Signaling, phagocyte oxidase, cytoskeletal dynamics
- MTMR6: symbol species_96; initial 0; UniProt Q9Y217 MTMR6
- PLCG2: symbol species_97; initial 0; UniProt P16885 PLCG2
- DAG: symbol species_98; initial 0; CHEBI:17815. Diacylglycerol
- PIP4P1: symbol species_99; initial 0; UniProt Q86T03 PIP4P1
- PLCH1: symbol species_100; initial 0; UniProt Q4KWH8 PLCH1
- d9ede: symbol species_101; initial 0
- H+: symbol species_102; initial 0; CHEBI:15378
- MTMR4: symbol species_103; initial 0; UniProt Q9NYA4 MTMR4
- Zeta isotype:
Beta isotypes:
Eta isotypes:
Epsilon isotype:
Gamma isotypes:
Delta isotypes:: symbol species_104; initial 0
- PtdIns(4,5)P2: symbol species_105; initial 0; CHEBI:58456. phosphatidylinositol 4,5-bisphosphate Localization: Plasma membrane, Nucleus Function: Endocytosis, cytoskeletal dynamics
- PIP4K2A: symbol species_106; initial 0; UniProt P48426 PIP4K2A
- ADP: symbol species_107; initial 0; CHEBI:456216
- PIK3CD: symbol species_108; initial 0; UniProt O00329 PIK3CD

Reactions
1. id25f4d717 (biochemical reaction): PtdIns(4)P => PtdIns(4,5)P2
   catalyst: b8d3e
   rhea 14427
2. id44a279d0 (biochemical reaction): PtdIns(5)P => PtdIns(4,5)P2
   catalyst: f4855
   rhea 12281, PMID 9367159
   The addition of a third phosphate to obtain PtdIns(4,5)P2 can be performed by two enzymes, which either add the phosphate at the D4 or D5 position in the inositol ring. This last phosphorylation step is depending on where the second phosphphate is located (D5 or D4 repectively). Rephrased from [PMID: 9367159]: "The type I enzyme PIP-4-kinase phosphorylates PtdIns-4-P at the D-5 position (of the inositol ring).The type II enzyme however ( abundant in some tissues), phosphorylates PtdIns-5-P at the D-4 position, and thus should be considered as a 4-OH kinase, or PIP(4)K."
3. idb76ba86a (biochemical reaction): PtdIns(4,5)P2 => Ins(1,4,5)P3 + DAG
   catalyst: Zeta isotype:
Beta isotypes:
Eta isotypes:
Epsilon isotype:
Gamma isotypes:
Delta isotypes:
   rhea 33180
4. id88e07046 (catalysis): PtdIns(5)P => PtdIns
5. id97188e21 (biochemical reaction): PtdIns + ATP => PtdIns(3)P + f3636
   catalyst: PIK3C3
   rhea 12710
6. idc6bff518 (biochemical reaction): PtdIns(3)P => PtdIns(3,4)P2
   catalyst: f9450
   rhea 17195
7. id8c9035b0 (biochemical reaction): PtdIns => PtdIns(4)P
   catalyst: da968
   rhea 55654
8. id27fd394c (biochemical reaction): PtdIns(4)P => PtdIns(3,4)P2
   catalyst: dea4a
   rhea 18375
9. id9bdbb488 (biochemical reaction): PtdIns + Phosphate => PtdIns(3)P + H2O
   catalysts: d9ede, cf038
   rhea 12318
10. id503e90bf (biochemical reaction): PtdIns(3,4)P2 => PtdIns(3,4,5)P3
   catalyst: a6f36
   rhea 25530
11. id16059930 (biochemical reaction): PtdIns(3,4,5)P3 => PtdIns(3,4)P2
   catalyst: SHIP (1)
   rhea 25529
12. e0fdb (catalysis): PtdIns(3,5)P2 => PtdIns(3)P
13. idfb679763 (biochemical reaction): PtdIns(4,5)P2 => PtdIns(4)P + Oculocerebrorenal 
syndrome of Lowe
   catalyst: OCRL
   rhea 14426
14. id741db54d (biochemical reaction): PtdIns(3,5)P2 => PtdIns(5)P
   catalysts: MTMRs, MTM1
15. id8a3aba31 (biochemical reaction): PtdIns(4,5)P2 => PtdIns(3,4,5)P3
   catalyst: f7393
   rhea 21293
16. ea4b8 (biochemical reaction): MTMR2 => Charcot-Marie-Tooth 
type 4B syndrome
17. id258f298a (biochemical reaction): PtdIns(3,4,5)P3 => PtdIns(4,5)P2
   catalyst: PTEN (species_54)
   rhea 21294
18. bc391 (biochemical reaction): PtdIns(4,5)P2 => PtdIns(5)P
   catalyst: da968
   rhea 12282, PMID 16365287, PMID 29056325
19. idf46796ac (biochemical reaction): PtdIns(3,4)P2 => PtdIns(4)P
   catalyst: PTEN (species_66)
   rhea 18374
   "PTEN protein acts as a phosphatase to dephosphorylate phosphatidylinositol (3,4,5)-trisphosphate (PtdIns (3,4,5)P3 or PIP3)." [https://en.wikipedia.org/wiki/PTEN_(gene)]
20. id7170c556 (biochemical reaction): PtdIns(4)P => PtdIns
   catalyst: f9450
   rhea 55653
21. idfb8ce1eb (biochemical reaction): PtdIns(3)P => PtdIns(3,5)P2 + Francois-Neetens fleck 
corneal dystrophy
   catalyst: PIKfyve
   rhea 13610
22. iddfa2f862 (biochemical reaction): PtdIns(3)P + H2O => PtdIns + Phosphate + myotubular 
myopathy
   catalysts: MTM1, MTMRs, SACM1L
   rhea 12317
23. e2161 (catalysis): PtdIns(5)P => PtdIns(3,5)P2
24. id5f48fbe (biochemical reaction): PtdIns(3,4)P2 => PtdIns(3)P
   catalyst: c6a79
   rhea 17194
25. ffbc0 (catalysis): PtdIns => PtdIns(5)P

This is WP4971 (SBML model, repository BiGCAT-UM/imd-pathway-curation).

Publication: PMID 16554828

Phosphatidylinositols are a family of lipids under the phosphatidylglyceride class. This pathway specifies several metabolic conversions between PIP, PIP2, PIP3 and other metabolites. Phosphorylation sites on the individual metabolites are drawn as states, with the location added as a number.
The main interactions within this pathway are based on Figure 1 of [https://doi.org/10.1038/nmeth867 Rusten et al], annotated with biochemical interaction database [https://www.rhea-db.org/ Rhea], and diseases (depicted in pink) with corresponding [https://www.omim.org/ OMIM-identifiers.]. Dashed lines depict proposed interactions which have not been characterised (yet)
[LINE:idfe391501] Interaction edge is invalid (one end is not connected). [LINE:id2ddcb487] Interaction edge is invalid (one end is not connected). [LINE:id53836e2e] Interaction edge is invalid (one end is not connected). [LINE:d2037] Interaction edge is invalid (one end is not connected). [LINE:adf33] Interaction edge is invalid (one end is not connected). [LINE:idf0f9ba93] Interaction edge is invalid (one end is not connected). [LINE:idb0670b43] Interaction edge is invalid (one end is not connected). [LINE:id8ea18bf6] Interaction edge is invalid (one end is not connected). [Label:a7eae] Label cannot be part of reaction. Tranforming to Unknown [Label:baa62] Label cannot be part of reaction. Tranforming to Unknown [Label:a6058] Label cannot be part of reaction. Tranforming to Unknown [Label:fffc2] Label cannot be part of reaction. Tranforming to Unknown [State:ba89c] state for SimpleMolecule is not supported. [State:c7d9b] state for SimpleMolecule is not supported. [State:deede] state for SimpleMolecule is not supported. [State:e3424] state for SimpleMolecule is not supported. [State:f63db] state for SimpleMolecule is not supported. [State:af720] state for SimpleMolecule is not supported. [State:dcefc] state for SimpleMolecule is not supported. [State:e4ec2] state for SimpleMolecule is not supported. [State:b2fee] state for SimpleMolecule is not supported. [State:e0f87] state for SimpleMolecule is not supported. [State:f2ae8] state for SimpleMolecule is not supported. [State:c0be4] state for SimpleMolecule is not supported. [State:f1309] state for SimpleMolecule is not supported. [State:fe393] state for SimpleMolecule is not supported. [State:a1b92] state for SimpleMolecule is not supported. [State:cce7e] state for SimpleMolecule is not supported. [State:b56f0] state for SimpleMolecule is not supported. [State:d8748] state for SimpleMolecule is not supported. [State:e096e] state for SimpleMolecule is not supported. [State:e9231] state for SimpleMolecule is not supported. [State:d2d3a] state for SimpleMolecule is not supported. [State:d9a41] state for SimpleMolecule is not supported. [State:df8c9] state for SimpleMolecule is not supported. [-:-] Miriam data (PUBMED: 9367159) for id44a279d0 already exists. Ignoring... [Complex:b3d27] Empty element is invalid